# multicomponent Na+:H+ antiporter subunit C
KEGG ortholog K05567
Symbol: mnhC, mrpC

[Functional classification]
* KEGG Orthology (KO) > Brite Hierarchies > Protein families: signaling and cellular processes > Transporters
* Transporters > Other transporters > Electrochemical potential-driven transporters

[Genes in model organisms]
* Bacillus subtilis subsp. subtilis 168: mrpC
* Synechocystis sp. PCC 6803: slr2006, slr2008

[Cross-references]
* COG: COG1006
* TC: 2.A.63.1 2.A.63.2

[References]
* Hiramatsu T et al. A putative multisubunit Na+/H+ antiporter from Staphylococcus aureus. J Bacteriol 180:6642-8 (1998) PMID:9852009
* Swartz TH et al. The Mrp system: a giant among monovalent cation/proton antiporters? Extremophiles 9:345-54 (2005) PMID:15980940
* Fukaya F et al. An Mrp-like cluster in the halotolerant cyanobacterium Aphanothece halophytica functions as a Na+/H+ antiporter. Appl Environ Microbiol 75:6626-9 (2009) PMID:19700555
